# References for The Epithelial Na+ Channel (ENaC) Family (TC 1.A.6)

Abi-Antoun, T., S. Shi, L.A. Tolino, T.R. Kleyman, and M.D. Carattino. (2011). Second transmembrane domain modulates epithelial sodium channel gating in response to shear stress. Am. J. Physiol. Renal Physiol 300: F1089-1095.
Adams, C.M., M.G. Anderson, D.G. Motto, M.P. Price, W.A. Johnson, and M.J. Welsh. (1998). Ripped pocket and pickpocket, novel Drosophila DEG/ENaC subunits expressed in early development and in mechanosensory neurons. J. Cell Biol. 140: 143-152.
Aggarwal, S., A. Lazrak, I. Ahmad, Z. Yu, A. Bryant, J.A. Mobley, D.A. Ford, and S. Matalon. (2020). Reactive species generated by heme impair alveolar epithelial sodium channel function in acute respiratory distress syndrome. Redox Biol 36: 101592. [Epub: Ahead of Print]
Alvarez de la Rosa, D., C.M. Canessa, G.K. Fyfe, and P. Zhang. (2000). Structure and regulation of amiloride-sensitive sodium channels. Annu. Rev. Physiol. 62: 573-594.
Ananchenko, A. and M. Musgaard. (2023). Multiscale molecular dynamics simulations predict arachidonic acid binding sites in human ASIC1a and ASIC3 transmembrane domains. J Gen Physiol 155:.
Arteaga, M.F., T. Coric, C. Straub, and C.M. Canessa. (2008). A brain-specific SGK1 splice isoform regulates expression of ASIC1 in neurons. Proc. Natl. Acad. Sci. U.S.A. 105: 4459-4464.
Aufy, M., A.M. Hussein, T. Stojanovic, C.R. Studenik, and M.H. Kotob. (2023). Proteolytic Activation of the Epithelial Sodium Channel (ENaC): Its Mechanisms and Implications. Int J Mol Sci 24:.
Balboni, A., C. D''Angelo, N. Collura, S. Brusco, C. Di Berardino, A. Targa, B. Massoti, E. Mastrangelo, M. Milani, P. Seneci, V. Broccoli, L. Muzio, R. Galli, and A. Menegon. (2024). Acid-sensing ion channel 3 is a new potential therapeutic target for the control of glioblastoma cancer stem cells growth. Sci Rep 14: 20421.
Bandarupalli, R., R. Roth, R.C. Klipp, J.R. Bankston, and J. Li. (2024). Molecular Insights into Single-Chain Lipid Modulation of Acid-Sensing Ion Channel 3. J Phys Chem B 128: 12685-12697.
Baron, A., L. Schaefer, E. Lingueglia, G. Champigny, and M. Lazdunski. (2001). Zn2+ and H+ are coactivators of acid-sensing ion channels. J. Biol. Chem. 276: 35361-35367.
Ben-Shahar, Y. (2011). Sensory functions for degenerin/epithelial sodium channels (DEG/ENaC). Adv Genet 76: 1-26.
Bianchi L. (2007). Mechanotransduction: touch and feel at the molecular level as modeled in Caenorhabditis elegans. Mol Neurobiol. 36: 254-271.
Buck, T.M. and J.L. Brodsky. (2018). Epithelial sodium channel biogenesis and quality control in the early secretory pathway. Curr Opin Nephrol Hypertens 27: 364-372.
Canessa, C.M., L. Schild, G. Buell, B. Thorens, I. Gautschi, J.-D. Horisberger, and B.C. Rossier. (1994). Amiloride-sensitive epithelial Na+ channel is made of three homologous subunits. Nature 367: 463-467.
Carattino, M.D. (2011). Structural mechanisms underlying the function of epithelial sodium channel/acid-sensing ion channel. Curr Opin Nephrol Hypertens 20: 555-560.
Carattino, M.D. and M.C. Della Vecchia. (2012). Contribution of residues in second transmembrane domain of ASIC1a protein to ion selectivity. J. Biol. Chem. 287: 12927-12934.
Carnally, S.M., H.S. Dev, A.P. Stewart, N.P. Barrera, M.X. Van Bemmelen, L. Schild, R.M. Henderson, and J.M. Edwardson. (2008). Direct visualization of the trimeric structure of the ASIC1a channel, using AFM imaging. Biochem. Biophys. Res. Commun. 372: 752-755.
Chai, S., M. Li, D. Branigan, Z.G. Xiong, and R.P. Simon. (2010). Activation of acid-sensing ion channel 1a (ASIC1a) by surface trafficking. J. Biol. Chem. 285: 13002-13011.
Chelur, D.S., Ernstrom, G.G., M.B. Goodman, C.A. Yao, L. Chen, R. O'Hagan, and M. Chalfie. (2002). The mechanosensory protein MEC-6 is a subunit of the C. elegans touch-cell degenerin channel. Nature 420: 669-673.
Chen, C.C. and C.W. Wong. (2013). Neurosensory mechanotransduction through acid-sensing ion channels. J Cell Mol Med 17: 337-349.
Chen, X., G. Polleichtner, I. Kadurin, and S. Gründer. (2007). Zebrafish Acid-sensing Ion Channel (ASIC) 4, Characterization of Homo- and Heteromeric Channels, and Identification of Regions Important for Activation by H+. J. Biol. Chem. 282(42): 30406-30413.
Chen, Z., G. Kuenze, J. Meiler, and C.M. Canessa. (2021). An arginine residue in the outer segment of hASIC1a TM1 affects both proton affinity and channel desensitization. J Gen Physiol 153:.
Coscoy, S., J.R. de Weille, E. Lingueglia, and M. Lazdunski. (1999). The pre-transmembrane 1 domain of acid-sensing ion channels participates in the ion pore. J. Biol. Chem. 274: 10129-10132.
Couch, T., K. Berger, D.L. Kneisley, T.W. McCullock, P. Kammermeier, and D.M. Maclean. (2021). Topography and motion of acid-sensing ion channel intracellular domains. Elife 10:.
Danahay, H., M. Gosling, R. Fox, S. Lilley, H. Charlton, J.D. Hargrave, T.B. Schofield, D.A. Hay, N. Went, P. McMahon, F. Marlin, J. Scott, J. Vile, S. Hewison, S. Ellam, S. Brown, J. Sabater, G. Kennet, S. Lightowler, and S.P. Collingwood. (2025). Optimisation of a novel series of ENaC inhibitors, leading to the selection of the long-acting inhaled clinical candidate ETD001, a potential new treatment for cystic fibrosis. Eur J Med Chem 282: 117040.
Darboux, I., E. Lingueglia, G. Champigny, S. Coscoy, and P. Barbry. (1998). dGNaC1, a gonad-specific amiloride-sensitive Na+ channel. J. Biol. Chem. 273: 9424-9429.
Della Vecchia, M.C., A.C. Rued, and M.D. Carattino. (2013). Gating Transitions in the Palm Domain of ASIC1a. J. Biol. Chem. 288: 5487-5495.
Deval, E., J. Noël, N. Lay, A. Alloui, S. Diochot, V. Friend, M. Jodar, M. Lazdunski, and E. Lingueglia. (2008). ASIC3, a sensor of acidic and primary inflammatory pain. EMBO. J. 27: 3047-3055.
Durrnagel S., Kuhn A., Tsiairis CD., Williamson M., Kalbacher H., Grimmelikhuijzen CJ., Holstein TW. and Grunder S. (2010). Three homologous subunits form a high affinity peptide-gated ion channel in Hydra. J Biol Chem. 285(16):11958-65.
Edelheit, O., R. Ben-Shahar, N. Dascal, A. Hanukoglu, and I. Hanukoglu. (2014). Conserved charged residues at the surface and interface of epithelial sodium channel subunits--roles in cell surface expression and the sodium self-inhibition response. FEBS J. 281: 2097-2111.
Enuka, Y., I. Hanukoglu, O. Edelheit, H. Vaknine, and A. Hanukoglu. (2012). Epithelial sodium channels (ENaC) are uniformly distributed on motile cilia in the oviduct and the respiratory airways. Histochem Cell Biol 137: 339-353.
Faria, D., N. Lentze, J. Almaça, S. Luz, L. Alessio, Y. Tian, J.P. Martins, P. Cruz, R. Schreiber, M. Rezwan, C.M. Farinha, D. Auerbach, M.D. Amaral, and K. Kunzelmann. (2012). Regulation of ENaC biogenesis by the stress response protein SERP1. Pflugers Arch 463: 819-827.
Fechner, S., I. D''Alessandro, L. Wang, C. Tower, L. Tao, and M.B. Goodman. (2021). DEG/ENaC/ASIC channels vary in their sensitivity to anti-hypertensive and non-steroidal anti-inflammatory drugs. J Gen Physiol 153:.
Finol-Urdaneta, R.K., J.R. McArthur, A. Aboelela, R.S. Bujaroski, H. Majed, A. Rangel, D.J. Adams, M. Ranson, M.J. Kelso, and B.J. Buckley. (2023). Automated Patch Clamp Screening of Amiloride and 5-,-Hexamethyleneamiloride Analogs Identifies 6-Iodoamiloride as a Potent Acid-Sensing Ion Channel Inhibitor. Mol Pharm 20: 3367-3379.
Firsov, D., I. Gautschi, A.-M. Merillat, B.C. Rossier, and L. Schild. (1998). The heterotetrameric architecture of the epithelial sodium channel (ENaC). EMBO J. 17: 344-352.
Frindt, G., S. Shi, T. Krogh-Madsen, T. Rohan, S.C.M. Whelan, and L.G. Palmer. (2025). Kinetics of aldosterone-dependent ENaC trafficking in the kidney. J Gen Physiol 157:.
Fujimoto, A., Y. Kodani, and Y. Furukawa. (2017). Modulation of the FMRFamide-gated Na+ channel by external Ca(2). Pflugers Arch. [Epub: Ahead of Print]
García-Añoveros, J., J.A. García, J.D. Liu, and D.P. Corey. (1998). The nematode degenerin UNC-105 forms ion channels that are activated by degeneration- or hypercontraction-causing mutations. Neuron 20: 1231-1241.
Garty, H. and L.G. Palmer. (1997). Epithelial sodium channels – function, structure, and regulation. Physiol. Rev. 77: 359-396.
Giraldez, T., P. Rojas, J. Jou, C. Flores, and D. Alvarez de la Rosa. (2012). The epithelial sodium channel δ-subunit: new notes for an old song. Am. J. Physiol. Renal Physiol 303: F328-338.
Golubovic, A., A. Kuhn, M. Williamson, H. Kalbacher, T.W. Holstein, C.J. Grimmelikhuijzen, and S. Gründer. (2007). A peptide-gated ion channel from the freshwater polyp Hydra. J. Biol. Chem. 282: 35098-35103.
Gonzales, E.B., T. Kawate, and E. Gouaux. (2009). Pore architecture and ion sites in acid-sensing ion channels and P2X receptors. Nature 460: 599-604.
Hanukoglu, I. (2016). ASIC and ENaC type sodium channels: Conformational states and the structures of the ion selectivity filters. FEBS J. [Epub: Ahead of Print]
Hanukoglu, I. and A. Hanukoglu. (2016). Epithelial sodium channel (ENaC) family: Phylogeny, structure-function, tissue distribution, and associated inherited diseases. Gene 579: 95-132.
He, D., S. Hughes, S. Vanden-Hehir, A. Georgiev, K. Altenbach, E. Tarrant, C.L. Mackay, K.J. Waldron, D.J. Clarke, and J. Marles-Wright. (2016). Structural characterization of encapsulated ferritin provides insight into iron storage in bacterial nanocompartments. Elife 5:.
Henry, P.C., V. Kanelis, M.C. O'Brien, B. Kim, I. Gautschi, J. Forman-Kay, L. Schild, and D. Rotin. (2003). Affinity and specificity of interactions between Nedd4 isoforms and the epithelial Na+ channel. J. Biol. Chem. 278: 20019-20028.
Holm, C.M., A.B. Topaktas, J. Dannesboe, S.A. Pless, and S.A. Heusser. (2024). Dynamic conformational changes of acid-sensing ion channels in different desensitizing conditions. Biophys. J. 123: 2122-2135.
Horisberger, J.-D. (1998). Amiloride-sensitive Na channels. Curr. Opin. Struc. Biol. 10: 443-449.
Huang, L., T. Zou, W. Liang, C. Mo, J. Wei, Y. Deng, and M. Ou. (2023). High-Throughput Sequencing Reveals That Inhibits Colorectal Cancer by Regulating Prognosis-Related Genes. J Pers Med 13:.
Ilyaskin, A.V., F. Sure, V. Nesterov, S. Haerteis, and C. Korbmacher. (2019). Bile acids inhibit human purinergic receptor P2X4 in a heterologous expression system. J Gen Physiol. [Epub: Ahead of Print]
Jasti, J., H. Furukawa, E.B. Gonzales, and E. Gouaux. (2007). Structure of acid-sensing ion channel 1 at 1.9 Å resolution and low pH. Nature 449: 316-323.
Kasimova, M.A., T. Lynagh, Z.P. Sheikh, D. Granata, C.B. Borg, V. Carnevale, and S.A. Pless. (2019). Evolutionarily Conserved Interactions within the Pore Domain of Acid-Sensing Ion Channels. Biophys. J. [Epub: Ahead of Print]
Khan, M.S., N.S. Dosoky, B.K. Berdiev, and J.D. Williams. (2016). Electrochemical impedance spectroscopy for black lipid membranes fused with channel protein supported on solid-state nanopore. Eur Biophys. J. 45: 843-852.
Klipp, R.C., M.M. Cullinan, and J.R. Bankston. (2020). Insights into the molecular mechanisms underlying the inhibition of acid-sensing ion channel 3 gating by stomatin. J Gen Physiol 152:.
Kodani Y. and Furukawa Y. (2014). Electrostatic charge at position 552 affects the activation and permeation of FMRFamide-gated Na+ channels. J Physiol Sci. 64(2):141-50.
Kodani, Y. and Y. Furukawa. (2010). Position 552 in a FMRFamide-gated Na+ channel affects the gating properties and the potency of FMRFamide. Zoolog Sci 27: 440-448.
Konstas, A.A., L.M. Shearwin-Whyatt, A.B. Fotia, B. Degger, D. Riccardi, D.I. Cook, C. Korbmacher, and S. Kumar. (2002). Regulation of the epithelial sodium channel by N4WBP5A, a novel Nedd4/Nedd4-2-interacting protein. J. Biol. Chem. 277: 29406-29416.
Krauson, A.J. and M.D. Carattino. (2016). Thumb domain mediates acid-sensing ion channel desensitization. J. Biol. Chem. [Epub: Ahead of Print]
Kweon, H.J., D.I. Kim, Y. Bae, J.Y. Park, and B.C. Suh. (2016). Acid-Sensing Ion Channel 2a (ASIC2a) Promotes Surface Trafficking of ASIC2b via Heteromeric Assembly. Sci Rep 6: 30684.
Lawong, R.Y., F. May, E.C. Etang, P. Vorrat, J. George, J. Weder, D. Kockler, M. Preller, and M. Althaus. (2023). Recording Sodium Self-Inhibition of Epithelial Sodium Channels Using Automated Electrophysiology in Oocytes. Membranes (Basel) 13:.
Le, T. and M.H. Saier, Jr. (1996). Phylogenetic characterization of the epithelial Na+ channel (ENaC) family. Mol. Membr. Biol. 13: 149-157.
Lee, I.H., A. Dinudom, A. Sanchez-Perez, S. Kumar, and D.I. Cook. (2007). Akt Mediates the Effect of Insulin on Epithelial Sodium Channels by Inhibiting Nedd4-2. J. Biol. Chem. 282(41):29866-29873.
Lee, J.S., H.J. Kweon, H. Lee, and B.C. Suh. (2019). Rapid resensitization of ASIC2a is conferred by three amino acid residues in the N terminus. J Gen Physiol. [Epub: Ahead of Print]
Lemmens-Gruber, R. and S. Tzotzos. (2023). The Epithelial Sodium Channel-An Underestimated Drug Target. Int J Mol Sci 24:.
Lestari, T.F.H., R. Setiyono, N. Tristina, Y. Sofiatin, and Y.W. Hartati. (2023). The optimization of electrochemical immunosensors to detect epithelial sodium channel as a biomarker of hypertension. ADMET DMPK 11: 211-226.
Li, T., Y. Yang, and C.M. Canessa. (2011). Outlines of the pore in open and closed conformations describe the gating mechanism of ASIC1. Nat Commun 2: 399.
Liu, F., Y. Dang, L. Li, H. Feng, J. Li, H. Wang, X. Zhang, Z. Zhang, S. Ye, Y. Tian, and Q. Chen. (2023). Structure and mechanism of a neuropeptide-activated channel in the ENaC/DEG superfamily. Nat Chem Biol 19: 1276-1285.
Madaio, M.P., I. Czikora, N. Kvirkvelia, M. McMenamin, Q. Yue, T. Liu, H.A. Toque, S. Sridhar, K. Covington, R. Alaisami, P.M. O''Connor, R.W. Caldwell, J.K. Chen, M. Clauss, M.W. Brands, D.C. Eaton, M.J. Romero, and R. Lucas. (2019). The TNF-derived TIP peptide activates the epithelial sodium channel and ameliorates experimental nephrotoxic serum nephritis. Kidney Int 95: 1359-1372.
Mano, I. and M. Driscoll. (1999). DEG/ENaC channels: a touchy superfamily that watches its salts. BioEssays 21: 568-578.
Martin-Malpartida, P., S. Arrastia-Casado, J. Farrera-Sinfreu, R. Lucas, H. Fischer, B. Fischer, D.C. Eaton, S. Tzotzos, and M.J. Macias. (2022). Conformational ensemble of the TNF-derived peptide solnatide in solution. Comput Struct Biotechnol J 20: 2082-2090.
Matalon, S. and H. O’Brodovich. (1999). Sodium channels in alveolar epithelial cells: molecular characterization, biophysical properties, and physiological significance. Annu. Rev. Physiol. 61: 627-661.
Matthewman, C., C.K. Johnson, D.M. Miller Iii, and L. Bianchi. (2018). Functional features of the "finger" domain of DEG/ENaC channels MEC-4 and UNC-8. Am. J. Physiol. Cell Physiol. [Epub: Ahead of Print]
McCleskey, E.W. and M.S. Gold. (1999). Ion channels of nociception. Annu. Rev. Physiol. 61: 835-856.
Mueller, G.M., A.B. Maarouf, C.L. Kinlough, N. Sheng, O.B. Kashlan, S. Okumura, S. Luthy, T.R. Kleyman, and R.P. Hughey. (2010). Cys palmitoylation of the beta subunit modulates gating of the epithelial sodium channel. J. Biol. Chem. 285: 30453-30462.
Noreng, S., A. Bharadwaj, R. Posert, C. Yoshioka, and I. Baconguis. (2018). Structure of the human epithelial sodium channel by cryo-electron microscopy. Elife 7:.
Pao, A.C. (2012). SGK regulation of renal sodium transport. Curr Opin Nephrol Hypertens 21: 534-540.
Pissas, K.P., S. Gründer, and Y. Tian. (2024). Functional expression of the proton sensors ASIC1a, TMEM206, and OGR1 together with BK channels is associated with cell volume changes and cell death under strongly acidic conditions in DAOY medulloblastoma cells. Pflugers Arch 476: 923-937.
Platonov, M., O. Maximyuk, A. Rayevsky, V. Hurmach, O. Iegorova, V. Naumchyk, E. Bulgakov, A. Cherninskyi, D. Ozheredov, S.V. Ryabukhin, O. Krishtal, and D.M. Volochnyuk. (2024). 4-(Azolyl)-Benzamidines as a Novel Chemotype for ASIC1a Inhibitors. Int J Mol Sci 25:.
Price, M.P., G.R. Lewin, S.L. McIlwrath, C. Cheng, J. Xie, P.A. Heppenstall, C.L. Stucky, A.G. Mannsfeldt, T.J. Brennan, H.A. Drummond, J. Qiao, C.J. Benson, D.E. Tarr, R.F. Hrstka, B. Yang, R.A. Williamson, and M.J. Welsh. (2000). The mammalian sodium channel BNC1 is required for normal touch sensation. Nature 407: 1007-1010.
Royal, D.C., L. Bianchi, M.A. Royal, M. Lizzio, Jr, G. Mukherjee, Y.O. Nunez, and M. Driscoll. (2005). Temperature-sensitive mutant of the Caenorhabditis elegans neurotoxic MEC-4(d) DEG/ENaC channel identifies a site required for trafficking or surface maintenance. J. Biol. Chem. 280: 41976-41986.
Saha, B., W. Shabbir, E. Takagi, X.P. Duan, D.C. Almeida Leite Dellova, J. Demko, A. Manis, D. Loffing-Cueni, J. Loffing, M.V. Sørensen, W.H. Wang, and D. Pearce. (2023). Potassium Activates mTORC2-dependent SGK1 Phosphorylation to Stimulate ENaC: Role in Rapid Renal Responses to Dietary Potassium. J Am Soc Nephrol. [Epub: Ahead of Print]
Salinas Castellanos, L.C., R.G. Gatto, S.A. Menchón, M. Blaustein, O.D. Uchitel, and C. Weissmann. (2022). Dynamic Distribution of ASIC1a Channels and Other Proteins within Cells Detected through Fractionation. Membranes (Basel) 12:.
Salinas, M., L.D. Rash, A. Baron, G. Lambeau, P. Escoubas, and M. Lazdunski. (2006). The receptor site of the spider toxin PcTx1 on the proton-gated cation channel ASIC1a. J. Physiol. 570: 339-354.
Sassi, A., Y. Wang, A. Chassot, O. Komarynets, I. Roth, V. Olivier, G. Crambert, E. Dizin, E. Boscardin, E. Hummler, and E. Feraille. (2020). Interaction between Epithelial Sodium Channel -Subunit and Claudin-8 Modulates Paracellular Sodium Permeability in Renal Collecting Duct. J Am Soc Nephrol. [Epub: Ahead of Print]
Saugstad, J.A., J.A. Roberts, J. Dong, S. Zeitouni, and R.J. Evans. (2004). Analysis of the membrane topology of the acid-sensing ion channel 2a. J. Biol. Chem. 279: 55514-55519.
Saxena, S.K., M. Singh, S. Kaur, and C. George. (2006). Distinct domain-dependent effect of syntaxin1A on amiloride-sensitive sodium channel (ENaC) currents in HT-29 colonic epithelial cells. Int J Biol Sci 3: 47-56.
Schaefer, L., H. Sakai, M. Mattei, M. Lazdunski, and E. Lingueglia. (2000). Molecular cloning, functional expression and chromosomal localization of an amiloride-sensitive Na+ channel from human small intestine. FEBS Lett. 471: 205-210.
Schmidt, A., D. Löhrer, R.J. Alsop, P. Lenzig, A. Oslender-Bujotzek, M. Wirtz, M.C. Rheinstädter, S. Gründer, and D. Wiemuth. (2016). A cytosolic amphiphilic alpha helix controls the activity of the bile acid-sensitive ion channel BASIC. J. Biol. Chem. [Epub: Ahead of Print]
Schuhmacher LN., Srivats S. and Smith ES. (2015). Structural domains underlying the activation of acid-sensing ion channel 2a. Mol Pharmacol. 87(4):561-71.
Scott, D.W., M.P. Walker, J. Sesma, B. Wu, T.J. Stuhlmiller, J.R. Sabater, W.M. Abraham, T.M. Crowder, D.J. Christensen, and R. Tarran. (2017). SPX-101 Is a Novel Epithelial Sodium Channel-targeted Therapeutic for Cystic Fibrosis That Restores Mucus Transport. Am J Respir Crit Care Med 196: 734-744.
Sedensky, M.M., J.M. Siefker, J.Y. Koh, D.M. Miller, 3rd, and P.G. Morgan. (2004). A stomatin and a degenerin interact in lipid rafts of the nervous system of Caenorhabditis elegans. Am. J. Physiol. Cell Physiol. 287: C468-474.
Sheikh, Z.P., M. Wulf, S. Friis, M. Althaus, T. Lynagh, and S.A. Pless. (2021). The M1 and pre-M1 segments contribute differently to ion selectivity in ASICs and ENaCs. J Gen Physiol 153:.
Sheng, S., J. Li, K.A. McNulty, D. Avery, and T.R. Kleyman. (2000). Characterization of the selectivity filter of the epithelial sodium channel. J. Biol. Chem. 275: 8572-8581.
Sheng, S., J. Li, K.A. McNulty, T. Kieber-Emmons, and T.R. Kleyman. (2001a). Epithelial sodium channel pore region: structure and role in gating. J. Biol. Chem. 276: 1326-1334.
Sheng, S., K.A. McNulty, J.M. Harvey, and T.R. Kleyman. (2001b). Second transmembrane domains of ENaC subunits contribute to ion permeation and selectivity. J. Biol. Chem. 276: 44091-44098.
Shi S. and Kleyman TR. (2013). Gamma subunit second transmembrane domain contributes to epithelial sodium channel gating and amiloride block. Am J Physiol Renal Physiol. 305(11):F1585-92.
Shi, S., C.J. Luke, M.T. Miedel, G.A. Silverman, and T.R. Kleyman. (2016). Activation of the Caenorhabditis elegans degenerin channel by shear stress requires the MEC-10 subunit. J. Biol. Chem. [Epub: Ahead of Print]
Shi, S., D.D. Ghosh, S. Okumura, M.D. Carattino, O.B. Kashlan, S. Sheng, and T.R. Kleyman. (2011). Base of the thumb domain modulates epithelial sodium channel gating. J. Biol. Chem. 286: 14753-14761.
Shi, S., S.M. Mutchler, B.M. Blobner, O.B. Kashlan, and T.R. Kleyman. (2018). Pore-lining residues of MEC-4 and MEC-10 channel subunits tune the degenerin channel''s response to shear stress. J. Biol. Chem. [Epub: Ahead of Print]
Snyder, P.M., D.R. Olson, F.J. McDonald, and D.B. Bucher. (2001). Multiple WW domains, but not the C2 domain, are required for inhibition of the epithelial Na+ channel by human Nedd4. J. Biol. Chem. 276: 28321-28326.
Song, N., Z. Lu, J. Zhang, Y. Shi, Y. Ning, J. Chen, S. Jin, B. Shen, Y. Fang, J. Zou, J. Teng, X.P. Chu, L. Shen, and X. Ding. (2019). Acid-sensing ion channel 1a is involved in ischaemia/reperfusion induced kidney injury by increasing renal epithelia cell apoptosis. J Cell Mol Med. [Epub: Ahead of Print]
Springauf, A., P. Bresenitz, and S. Gründer. (2011). The interaction between two extracellular linker regions controls sustained opening of acid-sensing ion channel 1. J. Biol. Chem. 286: 24374-24384.
Su, X., Q. Li, K. Shrestha, E. Cormet-Boyaka, L. Chen, P.R. Smith, E.J. Sorscher, D.J. Benos, S. Matalon, and H.L. Ji. (2006). Interregulation of proton-gated Na+ channel 3 and cystic fibrosis transmembrane conductance regulator. J. Biol. Chem. 281: 36960-36968.
Sun, D., S. Liu, S. Li, M. Zhang, F. Yang, M. Wen, P. Shi, T. Wang, M. Pan, S. Chang, X. Zhang, L. Zhang, C. Tian, and L. Liu. (2020). Structural insights into human acid-sensing ion channel 1a inhibition by snake toxin mambalgin1. Elife 9:.
Sun, H.W., X.P. Chu, R.P. Simon, Z.G. Xiong, and T.D. Leng. (2023). Inhibition of Acid-Sensing Ion Channels by KB-R7943, a Reverse Na/Ca Exchanger Inhibitor. Biomolecules 13:.
Takeda, A.N., I. Gautschi, M.X. van Bemmelen, and L. Schild. (2007). Cadmium trapping in an epithelial sodium channel pore mutant. J. Biol. Chem. 282: 31928-31936.
Tolino, L.A., S. Okumura, O.B. Kashlan, and M.D. Carattino. (2011). Insights into the mechanism of pore opening of acid-sensing ion channel 1a. J. Biol. Chem. 286: 16297-16307.
Tuineau, M.N., L.M. Herbert, S.M. Garcia, T.C. Resta, and N.L. Jernigan. (2024). Enhanced glycolysis causes extracellular acidification and activates acid-sensing ion channel 1a in hypoxic pulmonary hypertension. Am. J. Physiol. Lung Cell Mol Physiol 327: L439-L451.
Ugawa, S., Y. Ishida, T. Ueda, K. Inoue, M. Nagao, and S. Shimada. (2007). Nafamostat mesilate reversibly blocks acid-sensing ion channel currents. Biochem. Biophys. Res. Commun. 363: 203-208.
Ugawa, S., Y. Ishida, T. Ueda, Y. Yu, and S. Shimada. (2008). Hypotonic stimuli enhance proton-gated currents of acid-sensing ion channel-1b. Biochem. Biophys. Res. Commun. 367: 530-534.
van Bemmelen, M.X., D. Huser, I. Gautschi, and L. Schild. (2015). The Human Acid-Sensing Ion Channel ASIC1a: Evidence for a Homotetrameric Assembly State at the Cell Surface. PLoS One 10: e0135191.
Vullo, S., N. Ambrosio, J.P. Kucera, O. Bignucolo, and S. Kellenberger. (2021). Kinetic analysis of ASIC1a delineates conformational signaling from proton-sensing domains to the channel gate. Elife 10:.
Waldmann, R., G. Champigny, F. Bassilana, C. Heurteaux, and M. Lazdunski. (1997). A proton-gated cation channel involved in acid-sensing. Nature 386: 173-177.
Wang, S., J. Ma, X. Li, X. Xian, G. Tan, H. Cai, B. Yang, A. Zhang, J. Guo, G. Gu, Z. Meng, and B. Fu. (2023). EGR-1 Contributes to Pulmonary Edema by Regulating the Epithelial Sodium Channel in Lipopolysaccharide-Induced Acute Lung Injury. Immunol Invest 52: 925-939.
Wang, W., B. Duan, H. Xu, L. Xu, and T.-L. Xu. (2006). Calcium-permeable acid-sensing ion channel is a molecular target of the neurotoxic metal ion lead. J. Biol. Chem. 281: 2497-2505.
Wang, Y., A. Apicella, Jr, S.K. Lee, M. Ezcurra, R.D. Slone, M. Goldmit, W.R. Schafer, S. Shaham, M. Driscoll, and L. Bianchi. (2008). A glial DEG/ENaC channel functions with neuronal channel DEG-1 to mediate specific sensory functions in C. elegans. EMBO. J. 27: 2388-2399.
Wang, Y., H. Zhou, Y. Sun, and Y. Huang. (2022). Acid-sensing ion channel 1: potential therapeutic target for tumor. Biomed Pharmacother 155: 113835.
Welsh, M.J., M.P. Price, and J. Xie. (2002). Biochemical basis of touch perception: mechanosensory function of degenerin/epithelial Na+ channels. J. Biol. Chem. 277: 2369-2372.
Wiemuth, D. and S. Gründer. (2010). A single amino acid tunes Ca2+ inhibition of brain liver intestine Na+ channel (BLINaC). J. Biol. Chem. 285: 30404-30410.
Yang, L. and L.G. Palmer. (2018). Determinants of selective ion permeation in the epithelial Na channel. J Gen Physiol. [Epub: Ahead of Print]
Yao, Z., L. Yuan, X. Chen, Q. Wang, L. Chai, X. Lu, F. Yang, Y. Wang, and S. Yang. (2023). A thermal receptor for nonvisual sunlight detection in myriapods. Proc. Natl. Acad. Sci. USA 120: e2218948120.
Zhao, R., X. Liang, M. Zhao, S.L. Liu, Y. Huang, S. Idell, X. Li, and H.L. Ji. (2014). Correlation of apical fluid-regulating channel proteins with lung function in human COPD lungs. PLoS One 9: e109725.
Zhong, L., R.Y. Hwang, and W.D. Tracey. (2010). Pickpocket is a DEG/ENaC protein required for mechanical nociception in Drosophila larvae. Curr. Biol. 20: 429-434.